MNXR153403: DsbD reductase

Reaction: thioredoxin disulfide (MNXM729076) + Fused thiol:disulfide interchange protein (reduced) (MNXM8620) = Thioredoxin (MNXM741334) + Fused thiol:disulfide interchange protein (oxidized) (MNXM97001)
Not balanced or not checked.
Compounds:
- thioredoxin disulfide (MNXM729076; chebi:18191), C6H8N2O2S2*4, charge 0, SMILES [*]N[C@@H](CSSC[C@H](N[*])C([*])=O)C([*])=O
- Fused thiol:disulfide interchange protein (reduced) (MNXM8620; biggM:dsbdrd), H4*, charge 0, SMILES [H][*]([H])([H])[H]
- Thioredoxin (MNXM741334; keggC:C00342), C10H14N4O4S2*4, charge 0, SMILES [*]N[C@@H](CS)C(=O)N[C@@H]([*])C(=O)N[C@@H]([*])C(=O)N[C@@H](CS)C([*])=O
- Fused thiol:disulfide interchange protein (oxidized) (MNXM97001; biggM:dsbdox), H4*, charge 0, SMILES [H][*]([H])([H])[H]

The same reaction in each source database:
- BiGG DSBDR (DsbD reductase): Fused thiol:disulfide interchange protein (reduced) + Oxidized thioredoxin = Fused thiol:disulfide interchange protein (oxidized) + Reduced thioredoxin
